Class: transporter

Ligands:
- 1,2,3-benzenetricarboxylic acid (inhibitor, inhibition, non-selective; human)
- CTPI-2 (inhibitor, inhibition; pKd 5.5; human; PMID 29651165)

Target: Mitochondrial citrate transporter
Family: Mitochondrial di- and tri-carboxylic acid transporter subfamily
Genes: human SLC25A1; mouse Slc25a1; rat Slc25a1